MNXR119888: reaction in the MetaNetX namespace

Reaction: Roquefortine F + S-adenosyl-L-homocysteine + H(+) = N1-Hydroxy-roquefortine C + S-adenosyl-L-methionine
Mass and charge balanced.
EC numbers: 2.1.1; 2.1.1.-

The same reaction in each source database:
- KEGG R12447: N1-Hydroxy-roquefortine C + S-Adenosyl-L-methionine <=> Roquefortine F + S-Adenosyl-L-homocysteine
- MetaCyc RXN-16146: S-adenosyl-L-methionine + N1-hydroxy-roquefortine C => roquefortine F + S-adenosyl-L-homocysteine + H+
- ModelSEED rxn41854: S-Adenosyl-L-methionine + N1-hydroxy-roquefortine C = S-Adenosyl-homocysteine + H+ + roquefortine F
